Pathway figure: Host Innate Immunity Against Hepatitis Viruses and Viral Immune Evasion
Paper: Host Innate Immunity Against Hepatitis Viruses and Viral Immune Evasion. Chonghui Xu, et al. Front Microbiol. 2021;12:740464. PMC8598044, F3
Candidate Homo sapiens genes, from OCR of the figure and alias matching: TBK1, LRPPRC, IRF3, MAVS

Caption: Hepatitis C virus suppression of type I interferon (IFN) response (green arrows indicate the related signaling pathways and T-arrows in red indicate blocking the targets). HCV NS3/4A serine protease cleaves TRIF and MAVS to inhibit IFN-b pathway. HCV NS3 protein suppresses IRF-3 activation through disrupting the association between TBK1 and IRF3. NS4B suppresses RIG-I-mediated IFN-β production signaling through a direct protein interaction with STING or disrupting the interaction between STING and TBK1.NS4B also could inhibit TLR3-mediated IFN signaling by downregulating TRIF protein levels via caspase 8. NS5A is able to bind with LRPPRC and exploit the ability of LRPPRC to inhibit MAVS-regulated antiviral signaling.
